Okadaic Acid
Scrobicularia plana, Comparative Toxicogenomics Database, MeSH D019319

Effects on cell and tissue processes:
- Okadaic Acid results in increased cellular response to xenobiotic stimulus, in COS Cells (PMID 26921727)
- Okadaic Acid results in increased positive regulation of transcription from RNA polymerase II promoter involved in cellular response to chemical stimulus, in COS Cells (PMID 26921727)
